# (Gal)3 (GlcNAc)5 (Man)3 (Neu5Ac)3 (Asn)1
KEGG glycan G02784

Properties:
- Mass: 2862.6 (Asn)
- Composition: (Gal)3 (GlcNAc)5 (Man)3 (Neu5Ac)3 (Asn)1

Cross-references:
- CCSD
- GlyTouCan: G00662IB
- JCGGDB: JCGG-STR020435

References:
- Baenziger JU and Fiete D. Structure of the complex oligosaccharides of fetuin. J Biol Chem 254:789-95 (1979) PMID:83994
- Baenziger JU and Fiete D. Structural determinants of concanavalin A specificity for oligosaccharides. J Biol Chem 254:2400-7 (1979) PMID:85625
- Baenziger JU and Fiete D. Structural determinants of Ricinus communis agglutinin and toxin specificity for oligosaccharides. J Biol Chem 254:9795-9 (1979) PMID:489569
